Organism: Homo sapiens

Regulation collected from pathway and interaction resources:
TGFB1 (Transforming growth factor beta-1 proprotein) acts on [this gene product] [ICELLNET; PMID 14976204]
Signalling regulators without a cited paper, each activates [this gene product]: PPARA, PPARG, RXRA, RXRB, RXRG [Wang]
SREBF1 (Sterol regulatory element-binding protein 1) induces transcription of [this gene product] [ExTRI, KEGG, NTNU.Curated, TRRUST, DoRothEA confidence A; PMID 10400691, 22510410, 9705348]
AR (Androgen receptor) regulates transcription of [this gene product] [HTRIdb; PMID 20610535]
E2F4 (Transcription factor E2F4) regulates transcription of [this gene product] [HTRIdb; PMID 17531812]
EGR2 (E3 SUMO-protein ligase EGR2) represses transcription of [this gene product] [ExTRI, NTNU.Curated, TRRUST, DoRothEA confidence D; PMID 22510410]
NFYA (Nuclear transcription factor Y subunit alpha) induces transcription of [this gene product] [NTNU.Curated; PMID 10400691]

Intercellular roles and location: intracellular, ligand, receptor, transmembrane

Target: SCD5
Identifier: Q86SK9
Protein name: Stearoyl-CoA desaturase 5